1-deoxy-D-xylulose-5-phosphate synthase (gene DXS, UniProt A7H552, HMDBP13142); also called 1-deoxyxylulose-5-phosphate synthase, DXP synthase, DXPS

Organism: Campylobacter jejuni subsp. doylei 269.97
EC: 2.2.1.7
Specific function: Catalyzes the acyloin condensation reaction between C atoms 2 and 3 of pyruvate and glyceraldehyde 3-phosphate to yield 1-deoxy-D-xylulose-5-phosphate (DXP).
Domains: Transket_pyr (PF02779), Transketolase_C (PF02780), DXP_synthase_N (PF13292)

Pathways
1-deoxy-D-xylulose 5-phosphate biosynthesis; Biosynthesis of secondary metabolites (map01110); Terpenoid backbone biosynthesis (map00900); Thiamine metabolism (map00730)

Gene Ontology
Biological process: terpenoid biosynthetic process; thiamine biosynthetic process; 1-deoxy-D-xylulose 5-phosphate biosynthetic process
Molecular function: magnesium ion binding; thiamine pyrophosphate binding; 1-deoxy-D-xylulose-5-phosphate synthase activity